A drug group

[Class]
- Immunological agent
- DG01752  Interferone

Name of this drug group: Interferon gamma
KEGG drug group DG00737

[Members]
- D00747  Interferon gamma-1b (USAN/INN)  <US>
- D03357  Interferon gamma-1a (genetical recombination) (JAN)  <JP>
- D08805  Interferon gamma-n1 (JAN)

[Comment]
- ATC code: L03AB03
